IL10: innate immunity interactions
Curated in InnateDB. Organism: Homo sapiens.

- Complex of 3 interactors (physical association). cross-linking study, PMID 9312047
- HNRNPA1 interacts with IL10 (transcriptional regulation; IL10 dna). chromatin immunoprecipitation assays, mononuclear cell, peripheral blood mononuclear cell, PMID 19349988
- IFNAR2 physically interacts with IL10 (physical interaction). cross-linking study, PMID 9312047
- IL10 interacts with Hnrnpa1 (transcriptional regulation; IL10 dna). electrophoretic mobility supershift assay, macrophage, ascites, PMID 19349988
- IL10 interacts with MIRLET7C (translational regulation; MIRLET7C rna, IL10 rna). post transcriptional interference, epithelial cell, cervical cancer cell line, PMID 22835429
- IL10 physically interacts with IL10 (physical interaction). x-ray crystallography, PMID 8590020; x-ray crystallography, PMID 10788470
- IL10RA physically interacts with IL10 (physical interaction). filter binding, PMID 9568901; affinity chromatography technology, PMID 8120391; x-ray crystallography, PMID 11717514; isothermal titration calorimetry, PMID 10788470; pull down, PMID 7759550; pull down, PMID 11717514; surface plasmon resonance, PMID 15837194; surface plasmon resonance, PMID 20462497
- IRAK1 physically interacts with IL10 (physical interaction; IL10 dna). chromatin immunoprecipitation assays, monocyte, peripheral blood, PMID 15465816
- IRF5 interacts with IL10 (transcriptional regulation). chromatin immunoprecipitation assay, macrophage, peripheral blood, PMID 21240265
- NFATC1 interacts with IL10 (physical association; IL10 dna). chromatin immunoprecipitation assay, B cell, peripheral blood, PMID 21398617
- NFATC2 interacts with IL10 (physical association; IL10 dna). chromatin immunoprecipitation assay, B cell, peripheral blood, PMID 21398617
- RELA interacts with IL10 (physical association; IL10 dna). chromatin immunoprecipitation assays, dendritic cell, bone marrow, PMID 19122653
- SP1 interacts with IL10 (transcriptional regulation; IL10 dna). chromatin immunoprecipitation assays, B cell, blood, PMID 20072143
- SPI1 interacts with IL10 (physical association; IL10 dna). chromatin immunoprecipitation assays, B cell, blood, PMID 20072143
- SPIB interacts with IL10 (physical association; IL10 dna). chromatin immunoprecipitation assays, B cell, blood, PMID 20072143
- STAT1 interacts with IL10 (physical association; IL10 dna). unspecified method, PMID 12817009; chromatin immunoprecipitation assay, B cell, peripheral blood, PMID 21398617
- STAT3 interacts with IL10 (physical association; IL10 dna). unspecified method, PMID 12817009; chromatin immunoprecipitation assay, epithelial cell, colorectal adenocarcinoma cell line, PMID 21257710; chromatin immunoprecipitation assay, B cell, peripheral blood, PMID 21398617